YNCE0008C (SGD:S000006697)
GO-CAM causal activity model. Organism: Saccharomyces cerevisiae S288C.

Annotated activities:
- YNCE0008C acts in translational elongation [PMID 9023104]
- YNCE0008C has triplet codon-amino acid adaptor activity [PMID 9023104]
Other statements:
- YNCE0008C (located in cytosol) [PMID 15706032]